Organism: Homo sapiens
Source: CellChatDB v2

Ligand -> receptor pairs (+ joins subunits):
TGFB1 -> TGFBR1+TGFBR2 (secreted signaling; KEGG: hsa04350)
TGFB2 -> TGFBR1+TGFBR2 (secreted signaling; KEGG: hsa04350)
TGFB3 -> TGFBR1+TGFBR2 (secreted signaling; KEGG: hsa04350)
TGFB1 -> ACVR1B+TGFBR2 (secreted signaling; PMID 27449815)
TGFB1 -> ACVR1C+TGFBR2 (secreted signaling; PMID 27449815)
TGFB2 -> ACVR1B+TGFBR2 (secreted signaling; PMID 27449815)
TGFB2 -> ACVR1C+TGFBR2 (secreted signaling; PMID 27449815)
TGFB3 -> ACVR1B+TGFBR2 (secreted signaling; PMID 27449815)
TGFB3 -> ACVR1C+TGFBR2 (secreted signaling; PMID 27449815)
TGFB1 -> ACVR1+TGFBR1+TGFBR2 (secreted signaling; PMID 29376829)
TGFB2 -> ACVR1+TGFBR1+TGFBR2 (secreted signaling; PMID 29376829)
TGFB3 -> ACVR1+TGFBR1+TGFBR2 (secreted signaling; PMID 29376829)

Soluble agonists: FST, THBS1
Soluble antagonists: DCN, EMILIN1, FMOD, INHBA, INHBB, INHBC, INHBE, LEFTY1, LEFTY2, LTBP1
Co-inhibitory receptors: BAMBI
Ligand-side genes: TGFB1 (Transforming growth factor beta-1 proprotein); TGFB2 (Transforming growth factor beta-2 proprotein); TGFB3 (Transforming growth factor beta-3 proprotein)
Receptor genes: ACVR1 (Activin receptor type-1); ACVR1B (Activin receptor type-1B); ACVR1C (Activin receptor type-1C); TGFBR1 (TGF-beta receptor type-1); TGFBR2 (TGF-beta receptor type-2)

Signalling family: TGFb signalling